EC 2.5.1.127: caldopentamine synthase (BRENDA)
Synonyms: HbSpe II, long-chain polyamine synthase
BRENDA pathways: polyamine pathway
MetaCyc pathways: long-chain polyamine biosynthesis

Protein in Hyperthermus butylicus: speE1 (A2BIX4) [Knott 2009]
Natural substrates and products in Hyperthermus butylicus: 2 S-adenosyl 3-(methylthio)propylamine + caldopentamine -> S-methyl-5'-thioadenosine + caldoheptamine (the long-chain polyamines stabilize double-stranded DNA at high temperatures) [Knott 2009]; S-adenosyl 3-(methylthio)propylamine + caldopentamine -> S-methyl-5'-thioadenosine + caldohexamine (the long-chain polyamines stabilize double-stranded DNA at high temperatures) [Knott 2009]; S-adenosyl 3-(methylthio)propylamine + norspermidine -> S-methyl-5'-thioadenosine + norspermine (the long-chain polyamines stabilize double-stranded DNA at high temperatures) [Knott 2009]; S-adenosyl 3-(methylthio)propylamine + norspermine -> S-methyl-5'-thioadenosine + caldopentamine (the long-chain polyamines stabilize double-stranded DNA at high temperatures) [Knott 2009]; S-adenosyl 3-(methylthio)propylamine + spermidine -> S-methyl-5'-thioadenosine + thermospermine + H+ (spermidine is not the most preferred substrate for any enzyme. Nevertheless, in vivo the enzyme can be responsible for the synthesis of thermospermine, if spermidine is present in a high concentration in competition to other accepted polyamines) [Knott 2009]
Substrates and products in Hyperthermus butylicus: 2 S-adenosyl 3-(methylthio)propylamine + caldopentamine -> S-methyl-5'-thioadenosine + caldoheptamine [Knott 2009]; S-adenosyl 3-(methylthio)propylamine + caldopentamine -> S-methyl-5'-thioadenosine + caldohexamine [Knott 2009]; S-adenosyl 3-(methylthio)propylamine + norspermidine -> S-methyl-5'-thioadenosine + norspermine (at 57% of the specific activity compared to norspermine) [Knott 2009]; S-adenosyl 3-(methylthio)propylamine + norspermine -> S-methyl-5'-thioadenosine + caldopentamine [Knott 2009]; S-adenosyl 3-(methylthio)propylamine + propane-1,3-diamine -> S-methyl-5'-thioadenosine + norspermidine (at 2% of the specific activity compared to norspermine) [Knott 2009]; S-adenosyl 3-(methylthio)propylamine + spermidine -> S-methyl-5'-thioadenosine + thermospermine + H+ (at 16% of the specific activity compared to norspermine) [Knott 2009]
Specific activity in Hyperthermus butylicus: 0.002 µmol/min/mg (pH 7.5, 95°C, substrate: propane-1,3-diamine) [Knott 2009]; 0.018 µmol/min/mg (pH 7.5, 95°C, substrate: spermidine) [Knott 2009]; 0.064 µmol/min/mg (pH 7.5, 95°C, substrate: norspermidine) [Knott 2009]; 0.112 µmol/min/mg (pH 7.5, 95°C, substrate: norspermine) [Knott 2009]
Subunits in Hyperthermus butylicus: x * 35000, SDS-PAGE [Knott 2009]; x * 32400, calculation from sequence [Knott 2009]
Molecular weight in Hyperthermus butylicus: 32400 Da (x * 32400, calculation from sequence) [Knott 2009]; 35000 Da (x * 35000, SDS-PAGE) [Knott 2009]
pH optimum in Hyperthermus butylicus: 7.5 (assay at) [Knott 2009]
Temperature optimum in Hyperthermus butylicus: 95 °C (assay at) [Knott 2009]
Cloning in Hyperthermus butylicus: expression in Escherichia coli with an N-terminal 6* His sequence [Knott 2009]
Names used in Hyperthermus butylicus: HbSpe II [Knott 2009]; long-chain polyamine synthase (ambiguous) [Knott 2009]

Protein in Hyperthermus butylicus DSM 5456: speE1 (A2BIX4) [Knott 2009]
Natural substrates and products in Hyperthermus butylicus DSM 5456: 2 S-adenosyl 3-(methylthio)propylamine + caldopentamine -> S-methyl-5'-thioadenosine + caldoheptamine (the long-chain polyamines stabilize double-stranded DNA at high temperatures) [Knott 2009]; S-adenosyl 3-(methylthio)propylamine + caldopentamine -> S-methyl-5'-thioadenosine + caldohexamine (the long-chain polyamines stabilize double-stranded DNA at high temperatures) [Knott 2009]; S-adenosyl 3-(methylthio)propylamine + norspermidine -> S-methyl-5'-thioadenosine + norspermine (the long-chain polyamines stabilize double-stranded DNA at high temperatures) [Knott 2009]
Substrates and products in Hyperthermus butylicus DSM 5456: 2 S-adenosyl 3-(methylthio)propylamine + caldopentamine -> S-methyl-5'-thioadenosine + caldoheptamine [Knott 2009]; S-adenosyl 3-(methylthio)propylamine + caldopentamine -> S-methyl-5'-thioadenosine + caldohexamine [Knott 2009]

References:
[Knott 2009] Knott, J.M. Biosynthesis of long-chain polyamines by crenarchaeal polyamine synthases from Hyperthermus butylicus and Pyrobaculum aerophilum (2009), FEBS Lett., 583, 3519-3524.